Caption: Overview of the signaling pathway of apoptosis. The diagram illustrates the main proteins and 4 signaling pathways mediating cell apoptosis. These are: i) The intrinsic pathway; ii) the granzyme B pathway; iii) the extrinsic pathway; and iv) the endoplasmic reticulum (ER) stress-induced apoptotic pathway. The 4 pathways converge on the mitochondrion, and Bcl-2 family members play a central in regulating apoptosis among all the four pathways. ER, endoplasmic reticulum; FADD, fas-associating protein with a novel death domain; PERK, protein kinase R-like ER kinase; XBP-1, X-box binding protein 1; AIF, apoptosis-inducing factor; Smac/DIABLO, Second mitochondrial activator of caspases/direct IAP-binding protein with low PI; Cyto c, cytochrome c; BID, BH3-interacting domain; BIM, Bcl-2-interacting protein; BAK, Bcl-2 antagonist killer 1; BAX, Bcl-2 associated X Protein; Bcl-2, B cell lymphoma protein 2; Bcl-xL, Bcl-2-related protein long form of Bcl-x; Mcl-1, myeloid cell leukaemia-1.
Paper: Bcl-2 family: Novel insight into individualized therapy for ovarian cancer (Review). Jing Yuan, et al. Int J Mol Med. 2020 Oct;46(4):1255-1265. PMC7447322, Figure 1
Pathway figure: Signaling pathway of apoptosis
